Pathway: glycine biosynthesis
Organism: Staphylococcus aureus (strain USA300)

Class: Amino-acid biosynthesis

Sub-pathway: glycine from L-serine
Step 1 of 1: Serine hydroxymethyltransferase, gene glyA (SAUSA300_2067), UniProt Q2FF15, EC 2.1.2.1
  (6R)-5,10-methylene-5,6,7,8-tetrahydrofolate + glycine + H2O = (6S)-5,6,7,8-tetrahydrofolate + L-serine [RHEA:15481]
  Cofactors: pyridoxal 5'-phosphate
  Location: Cytoplasm
  Evidence for the pathway: by sequence model
